MNXR95735: Aldehyde dehydrogenase dodecanal NAD

Reaction: NADH + 2 H(+) + dodecanoate = dodecanal + NAD(+) + H2O
Mass and charge balanced.
Compounds:
- NADH (MNXM10; chebi:57945), C21H27N7O14P2, charge -2, SMILES NC(=O)C1=CN([C@@H]2O[C@H](COP(=O)([O-])OP(=O)([O-])OC[C@H]3O[C@@H](N4C=NC5=C4N=CN=C5N)[C@H](O)[C@@H]3O)[C@@H](O)[C@H]2O)C=CC1
- H(+) (MNXM1; mnx:PROTON), H, charge 1, SMILES [H+]
- dodecanoate (MNXM402; chebi:18262), C12H23O2, charge -1, SMILES CCCCCCCCCCCC(=O)[O-]
- dodecanal (MNXM11432; chebi:27836), C12H24O, charge 0, SMILES CCCCCCCCCCCC=O
- NAD(+) (MNXM8; chebi:57540), C21H26N7O14P2, charge -1, SMILES NC(=O)C1=CC=C[N+]([C@@H]2O[C@H](COP(=O)([O-])OP(=O)([O-])OC[C@H]3O[C@@H](N4C=NC5=C4N=CN=C5N)[C@H](O)[C@@H]3O)[C@@H](O)[C@H]2O)=C1
- H2O (WATER; mnx:WATER), H2O, charge 0, SMILES [H]O[H]
EC numbers: 1.2.1.3 (aldehyde dehydrogenase (NAD(+))); 1.2.1.48 (long-chain-aldehyde dehydrogenase); 1.2.1.5 (aldehyde dehydrogenase [NAD(P)(+)])

The same reaction in each source database:
- BiGG ALDD12 (Aldehyde dehydrogenase dodecanal NAD): Dodecanoate (n-C12:0) + 2 H+ + Nicotinamide adenine dinucleotide - reduced = H2O H2O + Nicotinamide adenine dinucleotide + Dodecanal C12H24O
- MetaCyc RXN-16654: dodecanal + NAD+ + H2O => laurate + NADH + 2 H+
- Rhea 44168: dodecanoate + NADH + 2 H(+) = dodecanal + NAD(+) + H2O
- SABIO-RK 6793: NAD+ + H2O + Dodecanal = NADH + H+ + Dodecanoate
- ModelSEED rxn09958 (aldehyde dehydrogenase [NAD(P)+]; ALDEHYDE-DEHYDROGENASE-NADORNOP+-RXN.c.metaexp.CPD-7880_DODECANOATE_NAD_NADH; ALDH; aldehyde dehydrogenase (dodecanal, NAD); aldehyde:NAD(P)+ oxidoreductase): H2O + NAD + Dodecanal = NADH + 2 H+ + ddca
